3-Hydroxy-4-hydroxymethyl-2-methylpyridine-5-carboxylate
KEGG compound C04773
Also called: 5-Pyridoxate; 5-Pyridoxic acid

Properties
Formula: C8H9NO4
Exact mass: 183.0532
Mol weight: 183.16

Reactions
3-Hydroxy-4-hydroxymethyl-2-methylpyridine-5-carboxylate + Oxygen + NADPH + H+ <=> 2-(Hydroxymethyl)-3-(acetamidomethylene)succinate + NADP+ (R04570, EC 1.14.13.241)
3-Hydroxy-4-hydroxymethyl-2-methylpyridine-5-carboxylate <=> 5-Pyridoxolactone + H2O (R04593)
Isopyridoxal + NAD+ + H2O <=> 3-Hydroxy-4-hydroxymethyl-2-methylpyridine-5-carboxylate + NADH + H+ (R12265, EC 1.2.1.102)

Pathways
Vitamin B6 metabolism (map00750)

Cross-references
PubChem: 7338
PDB-CCD: 5PR[PDBj]
NIKKAJI: J458.723E
